Pathway: 5-phospho-alpha-D-ribose 1-diphosphate biosynthesis
Organism: Leptospira interrogans serogroup Icterohaemorrhagiae serovar copenhageni (strain Fiocruz L1-130)

Class: Metabolic intermediate biosynthesis

Sub-pathway: 5-phospho-alpha-D-ribose 1-diphosphate from D-ribose 5-phosphate (route I)
Step 1 of 1: Ribose-phosphate pyrophosphokinase, gene prs (LIC_10429), UniProt Q72V73, EC 2.7.6.1
  D-ribose 5-phosphate + ATP = 5-phospho-alpha-D-ribose 1-diphosphate + AMP + H(+) [RHEA:15609]
  Cofactors: Mg(2+)
  Location: Cytoplasm
  Evidence for the pathway: by sequence model
